Enzyme: MAPK
Species: Saccharomyces cerevisiae
Database: iPTMnet
Note: the organism is that of the substrates

Substrates (phosphorylation sites) (1):
- SST2 (GTPase-activating protein SST2): S539 (UniProt); PMID 10593933
